Reaction: trans-Zeatin riboside monophosphate <=> Dihydrozeatin riboside monophosphate
KEGG reaction R08065

## Equation
trans-Zeatin riboside monophosphate <=> Dihydrozeatin riboside monophosphate

## Compounds
- trans-Zeatin riboside monophosphate (C16430, C15H22N5O8P)
- Dihydrozeatin riboside monophosphate (C16445, C15H24N5O8P)

## Substrate-product pairs
- trans-Zeatin riboside monophosphate / Dihydrozeatin riboside monophosphate (RC00212)

## Pathways
- Zeatin biosynthesis (map00908)
- Biosynthesis of secondary metabolites (map01110)
